ARHGEF10
Organism: Homo sapiens
Identifier: O15013
Protein name: Rho guanine nucleotide exchange factor 10

Regulation collected from pathway and interaction resources:
- AR (Androgen receptor) regulates transcription of ARHGEF10 [HTRIdb; PMID 20610535]
- E2F4 (Transcription factor E2F4) regulates transcription of ARHGEF10 [HTRIdb; PMID 17531812]
- Small molecules without a cited paper, each acts on ARHGEF10: 36314 [CancerDrugsDB]

Intercellular roles and location: intracellular, transmembrane, transmembrane predicted